Reaction: acetyl-CoA (MNXM1104266) + pyruvate (MNXM23) + H2O (WATER) = citramalate (MNXM1364397) + H(+) (MNXM1) + CoA (MNXM727276)
Mass and charge balanced.
Compounds:
- acetyl-CoA (MNXM1104266; chebi:57288), C23H34N7O17P3S, charge -4, SMILES CC(=O)SCCNC(=O)CCNC(=O)[C@H](O)C(C)(C)COP(=O)([O-])OP(=O)([O-])OC[C@H]1O[C@@H](N2C=NC3=C2N=CN=C3N)[C@H](O)[C@@H]1OP(=O)([O-])[O-]
- pyruvate (MNXM23; chebi:15361), C3H3O3, charge -1, SMILES CC(=O)C(=O)[O-]
- H2O (WATER; mnx:WATER), H2O, charge 0, SMILES [H]O[H]
- citramalate (MNXM1364397; chebi:13997), C5H6O5, charge -2, SMILES CC(O)(CC(=O)[O-])C(=O)[O-]
- H(+) (MNXM1; mnx:PROTON), H, charge 1, SMILES [H+]
- CoA (MNXM727276; chebi:57287), C21H32N7O16P3S, charge -4, SMILES CC(C)(COP(=O)([O-])OP(=O)([O-])OC[C@H]1O[C@@H](N2C=NC3=C2N=CN=C3N)[C@H](O)[C@@H]1OP(=O)([O-])[O-])[C@@H](O)C(=O)NCCC(=O)NCCS

The same reaction in each source database:
- BiGG: Coenzyme A + H+ + Citramalate = Acetyl-CoA + H2O H2O + Pyruvate

Names: Citramalate synthase

Source identifiers: BiGG CITMS
MetaNetX MNXR96734
